FOXD2 (forkhead box D2)
Homo sapiens, CollecTRI2

Regulator class: DNA-binding transcription factor
Content: signed links from curated resources and from text mining of abstracts (ExTRI2); counts in brackets are statements of an increase or a decrease

Activated targets (4):
- EZH2 (enhancer of zeste 2 polycomb repressive complex 2 subunit): ExTRI2 (2 up, 0 down); PMID 34739394
- GLB1 (galactosidase beta 1): ExTRI2; PMID 10867875
- IQGAP3 (IQ motif containing GTPase activating protein 3): ExTRI2 (3 up, 0 down); PMID 37724892
- PRKAR1A (protein kinase cAMP-dependent type I regulatory subunit alpha): ExTRI2, GOA, SIGNOR (5 up, 0 down); PMID 12621056

Repressed targets (2):
- LATS1 (large tumor suppressor kinase 1): ExTRI2; PMID 32945354
- YAP1 (Yes1 associated transcriptional regulator): ExTRI2; PMID 32945354

Targets with no sign in the literature, given a positive sign by the database's default rules (3):
- BCL2 (BCL2 apoptosis regulator): ExTRI2; PMID 28765546
- BCL6 (BCL6 transcription repressor): ExTRI2; PMID 28765546
- PTGDR (prostaglandin D2 receptor): ExTRI2; PMID 35354145
